EC 1.13.11 (BRENDA)
KEGG pathways: Aminobenzoate degradation; Arachidonic acid metabolism; Betalain biosynthesis; Biosynthesis of secondary metabolites; Chlorocyclohexane and chlorobenzene degradation; Glyoxylate and dicarboxylate metabolism; Microbial metabolism in diverse environments; Naphthalene degradation; Nitrotoluene degradation; Polycyclic aromatic hydrocarbon degradation; Tryptophan metabolism; Tyrosine metabolism
MetaCyc pathways: (-)-dehydrodiconiferyl alcohol degradation; 1,4-dichlorobenzene degradation; 2,2'-dihydroxybiphenyl degradation; 2,4,6-trichlorophenol degradation; 2,4-dichlorotoluene degradation; 2,4-dinitrotoluene degradation; 2-nitrotoluene degradation; 2-propylphenol degradation; 3,4,6-trichlorocatechol degradation; 3,5-dichlorocatechol degradation; 3-chlorocatechol degradation I (ortho); 3-chlorocatechol degradation II (ortho); 3-hydroxyquinaldate biosynthesis; 3-methylquinoline degradation; 4-amino-3-hydroxybenzoate degradation; 4-sulfocatechol degradation; arabidopyrone biosynthesis; arachidonate metabolites biosynthesis; betalamic acid biosynthesis; carbazole degradation; dibenzo-p-dioxin degradation; dibenzofuran degradation; gallate degradation II; indican biosynthesis; indigo biosynthesis; mercaptosuccinate degradation; methylgallate degradation; orthanilate degradation; p-cumate degradation to 2-hydroxypentadienoate; pentachlorophenol degradation; photorespiration I; photorespiration II; photorespiration III; protocatechuate degradation III (para-cleavage pathway); quinoxaline-2-carboxylate biosynthesis; resveratrol degradation; syringate degradation; toluene degradation to 2-hydroxypentadienoate (via toluene-cis-diol); toluene degradation to 2-hydroxypentadienoate I (via o-cresol)
BRENDA pathways: 3-chlorocatechol degradation; aerobic toluene degradation; gallate degradation